Organism: Thermococcus kodakarensis (strain ATCC BAA-918 / JCM 12380 / KOD1) (Pyrococcus kodakaraensis (strain KOD1))

Sub-pathway: sn-glycerol 3-phosphate from glycerol
Step 1 of 1: Glycerol kinase, gene glpK (TK1396), UniProt O93623, EC 2.7.1.30
  glycerol + ATP = sn-glycerol 3-phosphate + ADP + H(+) [RHEA:21644] PMID:9930671
  Function: Key enzyme in the regulation of glycerol uptake and metabolism. Catalyzes the phosphorylation of glycerol to yield sn-glycerol 3-phosphate. Can utilize other nucleoside triphosphates (GTP, CTP, UTP and ITP) as a phosphoryl donor.
  Evidence for the pathway: by sequence model

Pathway: glycerol degradation via glycerol kinase pathway (polyol metabolism) in Thermococcus kodakarensis (strain ATCC BAA-918 / JCM 12380 / KOD1) (Pyrococcus kodakaraensis (strain KOD1)).
